The Synthetic Indole-based Perenosin (SIP) Family (TC 2.B.44)

Transporter Classification Database family. Class 2: Electrochemical Potential-driven Transporters; subclass 2.B: Nonribosomally synthesized porters.

The Synthetic Indole-based Perenosin (SIP) Family Prodigiosin (TC# 2.B.20) is one of the most potent anion transporters. Inspired by the structure of this natural product, Jowett et al. 2017 designed and synthesised a new class of H+/Cl- cotransporters named 'perenosins'. The described a library of indole-based perenosins and their anion transport properties. The new transporters showed superior transmembrane transport efficiency when compared to other indole-based transporters, due to favourable encapsulating effects from the substituents on the perenosin backbone. The compounds function as 'strict' HCl cotransporters. Cell viability studies showed that some compounds specifically trigger late-onset cell death after 72 h with a unique correlation to the position of alkyl chains on the perenosins. A combination of cell cycle arrest and apoptosis was responsible for the observed decrease in cell viability (Jowett et al. 2017). Indole-based perenosins 112 were prepared and tested by Jowett et al. 2017 (see figure below). These derivatives are excellent anion transporters with ISE assay-determined EC50 values as low as 0.0043 mol% for 112f. Mechanistic investigations demonstrated that this class of compounds function predominantly by electroneutral H+/Cl− symport. Cell viability studies indicated a selective viability decrease in human breast adenocarcinoma cell line (MDA-MB-231) over the other cell lines. These compounds exhibited a distinctive late onset of cytotoxicity. Thus, whereas IC50 at 72 h in the range of 10 μM was calculated, no significant decrease of viability was observed for these compounds after 24 h for concentrations up to 100 μM. Annexin V assays indicated apoptotic processes as well as cell cycle arrest as cell death mechanisms (Davis et al. 2020). Indole-based perenosins 112a–j.